A KEGG ortholog group

[Pathways]
Cationic antimicrobial peptide (CAMP) resistance (map01503)
Quorum sensing (map02024)

[Functional classification]
KEGG Orthology (KO) > Brite Hierarchies > Protein families: metabolism > Peptidases and inhibitors
Enzymes > 3. Hydrolases > 3.4  Acting on peptide bonds (peptidases) > 3.4.24  Metalloendopeptidases > 3.4.24.26  this ortholog
Peptidases and inhibitors > Metallo peptidases > Family M4: thermolysin family

This ortholog is pseudolysin.
KEGG ortholog K01399
Symbol: lasB
EC: 3.4.24.26

[Genes in model organisms]
Pseudomonas aeruginosa PAO1: lasB

[Cross-references]
COG: COG3227

[References]
Bever RA and Iglewski BH. Molecular characterization and nucleotide sequence of the Pseudomonas aeruginosa elastase structural gene. J Bacteriol 170:4309-14 (1988) PMID:2842313
Cahan R et al. A secreted aminopeptidase of Pseudomonas aeruginosa. Identification, primary structure, and relationship to other aminopeptidases. J Biol Chem 276:43645-52 (2001) doi:10.1074/jbc.M106950200
